PTGES3 (prostaglandin E synthase 3 (cytosolic))
Signalling relations curated in SPIKE. Organism: Homo sapiens.

- Interacts with: VHL (Y2H) [PMID 17145710]; IKBKE (Y2H) [PMID 17145710, 17353931]; FTSJ1 (Y2H) [PMID 17145710, 17353931]; CSH1 (Y2H) [PMID 17145710]; MCC (Y2H) [PMID 17145710]; TRAF6 (Y2H) [PMID 17145710, 17353931]; ATP6V0A4 [PMID 16049941]; ARNT [PMID 11259606]; SMYD2 (Y2H) [PMID 17145710, 17353931]; HLA-B (Y2H) [PMID 17145710, 17353931]; PINX1 (IP) [PMID 17353931]